Targeting Anti-Angiogenic VEGF165b–VEGFR1 Signaling Promotes Nitric Oxide Independent Therapeutic Angiogenesis in Preclinical Peripheral Artery Disease Models
Targeting Anti-Angiogenic VEGF165b–VEGFR1 Signaling Promotes Nitric Oxide Independent Therapeutic Angiogenesis in Preclinical Peripheral Artery Disease Models. Sivaraman Kuppuswamy, et al. Cells. 2022 Sep;11(17):2676. PMC9454804, F10

Schematic of VEGFR1 vs. VEGFR2 signaling activation by VEGF165b in ischemic endothelium. The left panel shows the classical VEGF165a induced VEGFR2 signaling pathway in ECs. The middle panel demonstrates that VEGF165b treatment induces VEGFR2-AKT-ERK signaling but inhibits VEGFR1-STAT3 signaling in ischemic ECs. Despite activating VEGFR2 signaling, the inhibition of VEGFR1 signaling resulted in angiogenic inhibition in ischemic ECs treated with VEGF165b. In the right panel, antibody-mediated VEGF165b inhibition increased the bioavailability of VEGF165a to VEGFR1 (due to its 10X higher binding affinity to VEGFR1 over VEGFR2) and activated VEGFR1-STAT3 signaling but resulted in the loss of VEGFR2 signaling activation. Activating VEGFR1-STAT3 signaling-induced ischemic angiogenesis independent of VEGFR2 signaling.
